Caption: a. RD domain in the biosynthesis of equisetin and fusaridione A. The activity of the RD domain results in release of the intermediate as the tetramate, trichosetin. Then, N-methylation is carried out to give equisetin. b. For the case of fusaridione A, the unstable pyrrolidinedione ring is opened through a reverse-Dieckmann reaction. c. Proposed biosynthetic pathway for burnettramic acids A and B.
Paper: Biosynthetic Cyclization Catalysts for the Assembly of Peptide and Polyketide Natural Products. Maria L. Adrover-Castellano, et al. ChemCatChem. ;13(9):2095-2116. PMC8320681, F18
Pathway figure: Biosynthetic Cyclization Catalysts for the Assembly of Peptide and Polyketide Natural Products
